Pathway figure: STAT3/S1P/S1PR1/SPHK1/SPL-positive feed-forward loop promoting CAC
Paper: S1P Lyase Regulation of Thymic Egress and Oncogenic Inflammatory Signaling. Ashok Kumar, et al. Mediators Inflamm. 2017;2017:7685142. PMC5733215, F4
Automatic matches of the figure's words to Homo sapiens gene names (unchecked): SPNS2, SPHK1, STAT3, CYLD, PTEN, S1PR1

Caption: STAT3/S1P/S1PR1/SPHK1/SPL-positive feed-forward loop promoting CAC. In a chronic inflammatory milieu, STAT3 is persistently activated through two pathways. (1) SphK1 produces S1P which when kept intracellular can activate the NFκB pathway leading to increased expression of SPHK1. (2) When S1P is exported out of the cells via the SPNS2 transporter, the binding of S1P to its S1PR1 activates STAT3. STAT3 upregulates IL-6 and S1PR1 expression as well as miR-181b1 and miR-21. miR-181b1 decreases the expression of the tumor-suppressor CYLD which results in derepression of the NFκB pathway. miR-21 decreases the expression of PTEN which is an antioncogene negatively regulating the PI3K/AKT pathway and positively p53. All these pathways are interrelated in an amplification loop, permitting the persistent STAT3 activation, which is involved in cell transformation and tumor progression. Bent arrows indicate transcriptional regulation.
